One subsystem of OptFlux repository model iOD907, a genome-scale metabolic model of Kluyveromyces lactis NRRL Y-1140: 4 reactions and 2 genes.

1. R08677 C3 (Glutathione+Sulfur<=>S-Sulfanylglutathione), EC 1.13.11.18
   C00087 Sulfur S + C00051 Glutathione <-> C17267 S-Sulfanylglutathione  (cytoplasmic)

2. R08637 C3 (2-Aminobut-2-enoate+H2O<=>2-Oxobutanoate+NH3), EC 4.4.1.1, 4.4.1.11, 4.4.1.2
   C00001 H2O + C17234 2-Aminobut-2-enoate <-> C00109 2-Oxobutanoate + C00014 NH3  (cytoplasmic)
   Genes: CYS3_KLULA_KLLA0F07909g or CYSA_KLULA_KLLA0E21319g

3. R06063 C3 (5-Hydroxyisourate+H2O<=>(R)(-)-Allantoin+CO2)
   C00001 H2O + C11821 5-Hydroxyisourate <-> C02348 (R)(-)-Allantoin + C00011 CO2  (cytoplasmic)

4. R06064 C3 (5-Hydroxyisourate+H2O<=>(S)(+)-Allantoin+CO2)
   C00001 H2O + C11821 5-Hydroxyisourate <-> C00011 CO2 + C02350 (S)(+)-Allantoin  (cytoplasmic)

Subsystem: Spontaneous